MNXR149130: R05113

Reaction: CMP (MNXM1103302) + a ganglioside GQ1b (d18:1(4E)) (MNXM3909) = CMP-N-acetyl-beta-neuraminate (MNXM1103953) + a ganglioside GT1a (d18:1(4E)) (MNXM5618)
Not balanced or not checked.
Compounds:
- CMP (MNXM1103302; chebi:60377), C9H12N3O8P, charge -2, SMILES NC1=NC(=O)N([C@@H]2O[C@H](COP(=O)([O-])[O-])[C@@H](O)[C@H]2O)C=C1
- a ganglioside GQ1b (d18:1(4E)) (MNXM3909; chebi:78455), C89H143N6O55*, charge -4, SMILES [*]C(=O)N[C@@H](CO[C@@H]1O[C@H](CO)[C@@H](O[C@@H]2O[C@H](CO)[C@H](O[C@@H]3O[C@H](CO)[C@H](O)[C@H](O[C@@H]4O[C@H](CO)[C@H](O)[C@H](O[C@]5(C(=O)[O-])C[C@H](O)[C@@H](NC(C)=O)[C@H]([C@H](O)[C@@H](CO)O[C@]6(C(=O)[O-])C[C@H](O)[C@@H](NC(C)=O)[C@H]([C@H](O)[C@H](O)CO)O6)O5)[C@H]4O)[C@H]3NC(C)=O)[C@H](O[C@]3(C(=O)[O-])C[C@H](O)[C@@H](NC(C)=O)[C@H]([C@H](O)[C@@H](CO)O[C@]4(C(=O)[O-])C[C@H](O)[C@@H](NC(C)=O)[C@H]([C@H](O)[C@H](O)CO)O4)O3)[C@H]2O)[C@H](O)[C@H]1O)[C@H](O)/C=C/CCCCCCCCCCCCC
- CMP-N-acetyl-beta-neuraminate (MNXM1103953; chebi:57812), C20H29N4O16P, charge -2, SMILES CC(=O)N[C@H]1[C@H]([C@H](O)[C@H](O)CO)O[C@](OP(=O)([O-])OC[C@H]2O[C@@H](N3C=CC(N)=NC3=O)[C@H](O)[C@@H]2O)(C(=O)[O-])C[C@@H]1O
- a ganglioside GT1a (d18:1(4E)) (MNXM5618; chebi:78447), C78H127N5O47*, charge -3, SMILES [*]C(=O)N[C@@H](CO[C@@H]1O[C@H](CO)[C@@H](O[C@@H]2O[C@H](CO)[C@H](O[C@@H]3O[C@H](CO)[C@H](O)[C@H](O[C@@H]4O[C@H](CO)[C@H](O)[C@H](O[C@]5(C(=O)[O-])C[C@H](O)[C@@H](NC(C)=O)[C@H]([C@H](O)[C@@H](CO)O[C@]6(C(=O)[O-])C[C@H](O)[C@@H](NC(C)=O)[C@H]([C@H](O)[C@H](O)CO)O6)O5)[C@H]4O)[C@H]3NC(C)=O)[C@H](O[C@]3(C(=O)[O-])C[C@H](O)[C@@H](NC(C)=O)[C@H]([C@H](O)[C@H](O)CO)O3)[C@H]2O)[C@H](O)[C@H]1O)[C@H](O)/C=C/CCCCCCCCCCCCC
EC numbers: 2.4.3.8 (alpha-N-acetylneuraminate alpha-2,8-sialyltransferase); 2.4.99.8 (Transferred entry: 2.4.3.8)

The same reaction in each source database:
- KEGG R05113: CMP-N-acetylneuraminate + GT1a <=> CMP + GQ1
- ModelSEED rxn03463 (R05113): CMP-N-acetylneuraminate + GT1a = CMP + H+ + GQ1
